Regulator: NAN 190
Type: chemical
Organism: Homo sapiens
Identifier: CHEBI:64131

Targets:
- NAN 190 (chemical) down-regulates the activity of HTR1A by chemical inhibition. PMID 9760039